Pathway figure: Model of the Dpp signaling pathway: cascades of phosphorylation and dynamic rearrangement of protein interactions
Paper: Interplay of Signal Mediators of Decapentaplegic (Dpp): Molecular Characterization of Mothers against dpp, Medea, and Daughters against dpp. Hirofumi Inoue, et al. Mol Biol Cell. 1998 Aug;9(8):2145-2156. PMC25468, F8

Caption: Model of the Dpp signaling pathway: cascades of phosphorylation and dynamic rearrangement of protein interactions. Dpp induces hetero-oligomerization of Punt and Tkv. Punt activates Tkv by transphosphorylating the juxtamembrane region. Activated Tkv phosphorylates Mad. Mad forms homo-oligomeric complexes and/or hetero-oligomeric complexes with Medea. It is not known whether Mad homo-oligomers have specific activity in vivo. Hetero-oligomers of Mad and Medea translocate into the nucleus where they transactivate target genes such as vestigial. Dad is one such target, and its expression is induced by Dpp. Dad stably binds to Tkv and interrupts phosphorylation of Mad by Tkv. The numbers of each Smad molecule in the homo- and hetero-oligomeric complexes remain to be determined.
